Fur regulon
Shewanella woodyi ATCC 51908, RegPrecise 3

Biological process: Iron homeostasis
Effector: Iron ion, (Fe2+)
Regulator family: FUR
Regulator locus tag: Swoo_1842
Regulog: Fur - Shewanellaceae
Regulator type: Transcription factor
Regulation mode: repressor (activator)
Size: 48 genes in 29 operons
Method: comparative genomics reconstruction; positions are relative to the first gene's start codon

Regulated operons:
- Swoo_1506-puiB. Site: AAATGATAATTATTTGTATAT at -350 (score 5.4). Genes: Swoo_1506: Hypothetical protein; puiB (Swoo_1507): Uncharacterized iron-regulated membrane protein, PiuB.
- Sfri_0202. Site: AAATGATAATTATTTGTATAT at -25 (score 5.4). Genes: Sfri_0202 (Swoo_1505): Conserved hypothetical protein.
- Sfri_0810-Sfri_0811-Sfri_0812. Site: TAATGAAAACGATTCGCATTT at -79 (score 5.8). Genes: Sfri_0810 (Swoo_0790): Hypothetical protein; Sfri_0811 (Swoo_0791): Imelysin peptidase family lipoprotein; Sfri_0812 (Swoo_0792): Protein of unknown function DUF1111.
- Sfri_4035-Swoo_3789-COG3182. Site: GAATGATAACAATTTGCATTA at -83 (score 5.4). Genes: Sfri_4035 (Swoo_3788): Conserved hypothetical signal peptide protein, possibly porin; Swoo_3789: FMN-binding domain-containing protein; COG3182 (Swoo_3790): PepSY-associated TM helix domain-containing protein.
- feoA-feoB. Sites: TAGTGATAATCGTTCTCACAA at -218 (score 4.8); AATTGAAAACTATTATCGTTT at -125 (score 5.6). Genes: feoA (Swoo_3123): Ferrous iron transport protein A; feoB (Swoo_3122): Ferrous iron transport protein B.
- Swoo_1339. Site: AAATGATAATGATTATCAGTT at -42 (score 6). Genes: Swoo_1339: Hypothetical inner membrane protein.
- Swoo_3151. Site: CAATGCTAATGATTTTCAACT at -66 (score 5.2). Genes: Swoo_3151: Phosphomannomutase (EC 5.4.2.8) clustering with Aga operon.
- Swoo_2977. Site: AATTGAGAATAATTCTCATTT at -70 (score 6.3). Genes: Swoo_2977: Hypothetical inner membrane protein.
- Swoo_4887. Site: AAATGAGAACCATTATCATTT at -50 (score 6.3). Genes: Swoo_4887: Conserved hypothetical inner membrane protein.
- tonB-exbB-exbD-hmuB-hmuC-hmuD. Site: AAATGAAAATCATTATCATTT at -80 (score 6.5). Genes: tonB (Swoo_4005): TonB mediated energy transduction system, energy transducer component, TonB; exbB (Swoo_4006): TonB mediated energy transduction system, inner membrane component, ExbB; exbD (Swoo_4007): TonB mediated energy transduction system, inner membrane component, ExbD; hmuB (Swoo_4008): ABC hemin transporter, periplasmic ligand-binding subunit, HmuB; hmuC (Swoo_4009): ABC hemin transporter, inner membrane subunit, HmuC; hmuD (Swoo_4010): ABC hemin transporter, ATPase subunit, HmuD.
- Swoo_2294. Site: TGTTGATAATTGTTCGCATTT at -36 (score 5.4). Genes: Swoo_2294: Two component transcriptional regulator, Winged helix family.
- ftn. Site: TAATGAGAATTATTTGTATTT at -176 (score 5.7). Genes: ftn (Swoo_4766): Ferritin, Ftn.
- Swoo_0946. Site: AATTGATAATCGTTATCAATT at -81 (score 5.9). Genes: Swoo_0946: TonB-dependent siderophore receptor.
- Sama_0590. Site: AAATGATAATCAATCCCATTA at -2 (score 5.5). Genes: Sama_0590 (Swoo_3787): TonB-dependent receptor.
- Sfri_2008. Site: AGTTGATAACCATTCTCATTT at -62 (score 5.9). Genes: Sfri_2008 (Swoo_2428): Hypothetical protein.
- Swoo_3375. Site: TAATGATAATCGTTATCATCT at -51 (score 6). Genes: Swoo_3375: TonB-dependent receptor.
- Swoo_1070. Site: AAATGATATTAATTCTCATTT at -49 (score 6.2). Genes: Swoo_1070: Hypothetical protein.
- fbpB-fbpC. Site: AATTAATAATCGTTTTTATTT at -79 (score 5.5). Genes: fbpB (Swoo_0997): ABC iron(III) transporter, inner membrane subunit, FbpB; fbpC (Swoo_0998): ABC iron(III) transporter, ATPase subunit, FbpC.
- fbpA. Site: AATTGATAACTATTATCATCG at -57 (score 5.4). Genes: fbpA (Swoo_0996): ABC iron(III) transporter, periplasmic ligand-binding subunit, FbpA.
- bfr2-bfr1. Site: AAATGATAATGCTTAATGTTA at -167 (score 4.5). Genes: bfr2 (Swoo_3608): Bacterioferritin subunit 2; bfr1 (Swoo_3607): Bacterioferritin subunit 1.
- bfd. Site: CATTGAGAATCGTTTTCATTT at -56 (score 5.6). Genes: bfd (Swoo_4187): Bacterioferritin-associated ferredoxin.
- hmuA-huvX-Swoo_4002. Site: AAATGATAATGATTTTCATTT at -113 (score 6.5). Genes: hmuA (Swoo_4004): TonB-dependent haem/haemoglobin receptor, HmuA; huvX (Swoo_4003): Putative heme iron utilization protein; Swoo_4002: Pyridoxamine 5'-phosphate oxidase-related putative heme iron utilization protein.
- IucABC-IucD-SO4423.1. Site: TAATGGGAATAATTATCATTT at -62 (score 5.9). Genes: IucABC (Swoo_0585): Aerobactin synthetase , IucABC; IucD (Swoo_0586): lysine N6-hydroxylase, IucD; SO4423.1 (Swoo_0587): TonB-dependent ferric achromobactin receptor.
- Swoo_3307-Swoo_3308-Swoo_3309. Site: AAATAAAAACCGTTCTCATTA at -96 (score 5.7). Genes: Swoo_3307: Conserved hypothetical protein; Swoo_3308: Iron-regulated membrane protein; Swoo_3309: Conserved hypothetical inner membrane protein.
- Swoo_2596. Site: AATTGCGAACAATTATCATTA at -48 (score 5.6). Genes: Swoo_2596: Probable two-component system sensor kinase.
- Sbal_0657. Site: TATTGATAATAAATATCATTT at -120 (score 5.8). Genes: Sbal_0657 (Swoo_2460): Hypothetical protein.
- Swoo_4894. Site: AAATAAAAATAATTCTCATTT at -67 (score 6.2). Genes: Swoo_4894: TonB-dependent siderophore receptor.
- Swoo_0123. Site: AAATACAAAGCGTTATCATTT at -85 (score 5.2). Genes: Swoo_0123: Hypothetical outer membrane protein.
- omcA2. Site: GAATAAGAATCACTCTTATCT at -79 (score 4.6). Genes: omcA2 (Swoo_3124): Surface localized decaheme cytochrome c lipoprotein, OmcA.
